A KEGG ortholog group

## Pathways
Calcium signaling pathway (map04020)
cGMP-PKG signaling pathway (map04022)
Vascular smooth muscle contraction (map04270)
Apelin signaling pathway (map04371)
Focal adhesion (map04510)
IgSF CAM signaling (map04517)
Platelet activation (map04611)
Regulation of actin cytoskeleton (map04810)
Oxytocin signaling pathway (map04921)
Gastric acid secretion (map04971)

## Diseases
Hypertrophic cardiomyopathy (H00292)
Familial thoracic aortic aneurysm and dissection (H00801)
Megacystis microcolon intestinal hypoperistalsis syndrome (H01869)

## Functional classification
KEGG Orthology (KO) > Brite Hierarchies > Protein families: metabolism > Protein kinases
Enzymes > 2. Transferases > 2.7  Transferring phosphorus-containing groups > 2.7.11  Protein-serine/threonine kinases > 2.7.11.18  this ortholog
Protein kinases > Serine/threonine kinases: CAMK group > MLCK family

The ortholog described above: myosin-light-chain kinase
KEGG ortholog K00907
Symbol: MYLK
EC: 2.7.11.18

## Genes in model organisms
Homo sapiens (human): MYLK4, MYLK, MYLK2, MYLK3
Mus musculus (house mouse): Mylk, Mylk3, Mylk2, Mylk4
Drosophila melanogaster (fruit fly): sqa
Caenorhabditis elegans (nematode): mlck-1
Rattus norvegicus (rat): Mylk4, Mylk2, Mylk, Mylk3
Danio rerio (zebrafish): mylk5, mylk4b, mylkb, mylk2, mylk3, mylk4a, mylka

## Cross-references
GO: 0004687

## References
Kohama K et al. Myosin light chain kinase: an actin-binding protein that regulates an ATP-dependent interaction with myosin. Trends Pharmacol Sci 17:284-7 (1996) PMID:8810874
Potier MC et al. The human myosin light chain kinase (MLCK) from hippocampus: cloning, sequencing, expression, and localization to 3qcen-q21. Genomics 29:562-70 (1995) PMID:8575746
